Organism: Escherichia coli
Category: Metabolite Pathway / Metabolic

Summary
There are various ways by which glutamate enters the cytoplasm in E.coli, such as through a glutamate:sodium symporter, glutamate / aspartate : H+ symporter GltP or a glutamate / aspartate ABC transporter. Similarly, there are various ways by which E. coli synthesizes glutamate from L-glutamine or oxoglutaric acid. L-glutamine, introduced into the cytoplasm by glutamine ABC transporter, can either interact with glutaminase resulting in ammonia and L-glutamic acid, or react with oxoglutaric acid, and hydrogen ion through an NADPH driven glutamate synthase resulting in L-glutamic acid. L-glutamic acid is metabolized into L-glutamine by reacting with ammonium through a ATP driven glutamine synthase. L-glutamic acid can also be metabolized into L-aspartic acid by reacting with oxalacetic acid through an aspartate transaminase resulting in an oxoglutaric acid and L-aspartic acid. L-aspartic acid is metabolized into fumaric acid through an aspartate ammonia-lyase. Fumaric acid can be introduced into the cytoplasm through 3 methods: dicarboxylate transporter, C4 dicarboxylate / C4 monocarboxylate transporter DauA, and C4 dicarboxylate / orotate:H+ symporter.

Steps
1. Transport: Sodium [Periplasmic Space] + L-Glutamic acid [Periplasmic Space] => Sodium [Cytosol] + L-Glutamic acid [Cytosol]; transporter: Sodium/glutamate symport carrier protein (gltS)
2. Transport: Hydrogen Ion [Periplasmic Space] + L-Glutamic acid [Periplasmic Space] => Hydrogen Ion [Cytosol] + L-Glutamic acid [Cytosol]; transporter: Proton glutamate symport protein (gltP)
3. L-Glutamic acid [Periplasmic Space] + Adenosine triphosphate [Cytosol] + Water [Cytosol] => Adenosine diphosphate [Cytosol] + Phosphate [Cytosol] + Hydrogen Ion [Cytosol] + L-Glutamic acid [Cytosol]; enzyme: glutamate / aspartate ABC transporter (gltK, gltL, gltI, gltJ) in Inner Membrane
4. L-Glutamic acid + Hydrogen Ion => Carbon dioxide + 4-(Glutamylamino) butanoate; enzyme: glutamate decarboxylase (gadA, gadB)
5. Oxalacetic acid + L-Glutamic acid => L-Aspartic acid + Oxoglutaric acid; enzyme: aspartate transaminase (aspC); in Cytosol
6. L-Aspartic acid => Ammonium + Fumaric acid; enzyme: aspartate ammonia-lyase (aspA)
7. Transport: Hydrogen Ion [Periplasmic Space] + Fumaric acid [Periplasmic Space] => Fumaric acid [Cytosol] + Hydrogen Ion [Cytosol]; transporter: Aerobic C4-dicarboxylate transport protein (dctA)
8. Transport: Succinic acid [Cytosol] + Fumaric acid [Periplasmic Space] => Fumaric acid [Cytosol] + Succinic acid [Periplasmic Space]; transporter: dicarboxylate transporter (dcuC, dcuB, dcuA)
9. Transport: Fumaric acid [Periplasmic Space] => Fumaric acid [Cytosol]; transporter: Putative sulfate transporter ychM (dauA)
10. Ammonium + Oxoglutaric acid + Hydrogen Ion + NADPH => L-Glutamic acid + Water + NADP; enzyme: NADP-specific glutamate dehydrogenase (gdhA)
11. Adenosine triphosphate + Ammonium + L-Glutamic acid => Phosphate + L-Glutamine + Adenosine diphosphate + Hydrogen Ion; enzyme: Glutamine synthetase (glnA); in Cytosol
12. L-Glutamine [Periplasmic Space] + Adenosine triphosphate [Cytosol] + Water [Cytosol] => Adenosine diphosphate [Cytosol] + Phosphate [Cytosol] + Hydrogen Ion [Cytosol] + L-Glutamine [Cytosol]; enzyme: glutamine ABC transporter (glnH, glnQ, glnP) in Inner Membrane
13. L-Glutamine [Periplasm] + Adenosine triphosphate [Cytosol] + Water [Cytosol] => L-Glutamine [Cytosol] + Adenosine triphosphate [Cytosol] + Hydrogen Ion [Cytosol] + Phosphate [Cytosol]; enzyme: glutamine ABC transporter (glnH, glnQ, glnP) in Inner Membrane
14. Water + L-Glutamine => L-Glutamic acid + Ammonia; enzyme: glutaminase (glsB, glsA); EC 3.5.1.2
15. L-Glutamine + Oxoglutaric acid + Hydrogen Ion + NADPH => 2 L-Glutamic acid + NADP; enzyme: glutamate synthase (gltD, gltB); in Cytosol

Regulation
Glutaric acid inhibits (-) glutamate decarboxylase (gadA, gadB)

Linked pathways
Pyrimidine Metabolism (SMP0000959) via L-Glutamine; TCA Cycle (SMP0000802) via Oxoglutaric acid

Proteins
Aerobic C4-dicarboxylate transport protein (dctA, P0A830); Proton glutamate symport protein (gltP, P21345); Glutamine synthetase (glnA, P0A9C5); Glutamate/aspartate transport ATP-binding protein gltL (gltL, P0AAG3); Glutamate/aspartate periplasmic-binding protein (gltI, P37902); Anaerobic C4-dicarboxylate transporter dcuA (dcuA, P0ABN5); Aspartate ammonia-lyase (aspA, P0AC38); Glutamine transport system permease protein glnP (glnP, P0AEQ6); Sodium/glutamate symport carrier protein (gltS, P0AER8); Glutamate/aspartate transport system permease protein gltK (gltK, P0AER5); Glutamate/aspartate transport system permease protein gltJ (gltJ, P0AER3); Putative sulfate transporter ychM (dauA, P0AFR2); Glutamine transport ATP-binding protein glnQ (glnQ, P10346); NADP-specific glutamate dehydrogenase (gdhA, P00370); Aspartate aminotransferase (aspC, P00509); Glutamate decarboxylase alpha (gadA, P69908); Glutamate synthase [NADPH] large chain (gltB, P09831); Glutamate synthase [NADPH] small chain (gltD, P09832); Glutamate decarboxylase beta (gadB, P69910); Anaerobic C4-dicarboxylate transporter dcuC (dcuC, P0ABP4); Anaerobic C4-dicarboxylate transporter dcuB (dcuB, P0ABP1); glutaminase 1 (glsA, P77454); glutaminase 2 (glsB, P0A6W0); Glutamine-binding periplasmic protein (glnH, P0AEQ3)

Metabolites
4-(Glutamylamino) butanoate; Adenosine diphosphate; Adenosine triphosphate; Ammonia; Ammonium; Carbon dioxide; Fumaric acid; Glutaric acid; Hydrogen Ion; L-Aspartic acid; L-Glutamic acid; L-Glutamine; NADP; NADPH; Oxalacetic acid; Oxoglutaric acid; Phosphate; Sodium; Succinic acid; Water

References
PMID 26443364, PMID 2882477, PMID 6134228, PMID 2858855, PMID 9097039, PMID 9278503, PMID 16738553, PMID 18723842, PMID 6308576, PMID 8355660, PMID 6373501, PMID 3897210, PMID 3521591, PMID 6378205, PMID 3541901, PMID 2987841, PMID 7610040, PMID 1673677, PMID 3326786

Pathway: L-Glutamate Metabolism (SMP0000811, PW000789)